GPCRs signaling pathway in HCC
Emerging Roles of G Protein-Coupled Receptors in Hepatocellular Carcinoma. Wen-Ting Peng, et al. Int J Mol Sci. 2018 May;19(5):1366. PMC5983678, Figure 1

GPCRs signaling pathway in HCC. The aberrant expression of GPCRs alter normal physiological signaling pathways, and govern the proliferation, survival, angiogenesis, invasion, migration, metastasis, metabolism, or immune response in HCC initiation and progression.

Text mining of the figure suggests these Homo sapiens genes: LPA, RHO, CA1, NDUFA13
